Organism: Vibrio shilonii AK1
Source: RegPrecise 3
Regulator type: RNA regulatory element
Size: 6 genes in 1 operons
Method: comparative genomics reconstruction; positions are relative to the first gene's start codon

Regulated operons:
- trpE-trpG-trpD-trpC-trpB-trpA. Element: ACAAGGTTGGTGGCG... at -230 (score 45.8). Genes: trpE (VSAK1_01022): Anthranilate synthase, aminase component (EC 4.1.3.27); trpG (VSAK1_01017): Anthranilate synthase, amidotransferase component (EC 4.1.3.27); trpD (VSAK1_01012): Anthranilate phosphoribosyltransferase (EC 2.4.2.18); trpC (VSAK1_01007): Indole-3-glycerol phosphate synthase (EC 4.1.1.48) / Phosphoribosylanthranilate isomerase (EC 5.3.1.24); trpB (VSAK1_01002): Tryptophan synthase beta chain (EC 4.2.1.20); trpA (VSAK1_00997): Tryptophan synthase alpha chain (EC 4.2.1.20).

Regulon: Trp_leader regulon
Biological process: Tryptophan biosynthesis
Regulator family: RF00513
Regulog: Trp_leader - Vibrionales
